# hemolin
KEGG ortholog K27942
